nitrate/nitrite transport system substrate-binding protein
KEGG ortholog K15576
Symbol: nrtA, nasF, cynA

[Pathways]
  Nitrogen metabolism (map00910)
  ABC transporters (map02010)

[Modules]
  Nitrate assimilation (M00615)

[Functional classification]
  KEGG Orthology (KO) > Brite Hierarchies > Protein families: signaling and cellular processes > Transporters
  Transporters > ABC transporters, prokaryotic type > Mineral and organic ion transporters > Nitrate/nitrite transporter

[Genes in model organisms]
  Synechocystis sp. PCC 6803: nrtA

[Cross-references]
  COG: COG0715
  TC: 3.A.1.16.1 3.A.1.16.2 3.A.1.16.4

[References]
  Maeda S and Omata T. Substrate-binding lipoprotein of the cyanobacterium Synechococcus sp. strain PCC 7942 involved in the transport of nitrate and nitrite. J Biol Chem 272:3036-41 (1997) PMID:9006953
  Maeda S and Omata T. Nitrite transport activity of the ABC-type cyanate transporter of the cyanobacterium Synechococcus elongatus. J Bacteriol 191:3265-72 (2009) doi:10.1128/JB.00013-09
  Frias JE et al. Nitrate assimilation gene cluster from the heterocyst-forming cyanobacterium Anabaena sp. strain PCC 7120. J Bacteriol 179:477-86 (1997) PMID:8990301
